A KEGG ortholog group

[Pathways]
* Purine metabolism (ko00230)
* Metabolic pathways (ko01100)
* Biosynthesis of secondary metabolites (ko01110)

[Functional classification]
* Enzymes > 2. Transferases > 2.4  Glycosyltransferases > 2.4.2  Pentosyltransferases > 2.4.2.-

Name of this ortholog: xanthosine phosphorylase
KEGG ortholog K03815
Symbol: xapA
EC: 2.4.2.-

[Genes in model organisms]
* Escherichia coli K-12 MG1655: xapA

[Cross-references]
* RN: R02297
* COG: COG0005
